adherens junction
Organism: Homo sapiens
Source: Zhong2015, functional category of intercellular communication

Members (6):
1. DLG1, DLG5, NECTIN2, NECTIN3, NECTIN4, VEZT